Type: protein
Organism: Homo sapiens

Targets:
1. [this protein] up-regulates the activity of ATM by acetylation at Lys3016. PMID 30944854
2. [this protein] up-regulates the activity of CHKA by acetylation at Lys247. PMID 34929314
3. [this protein] down-regulates the activity of H4C1 by acetylation at Lys21. PMID 12776177
4. [this protein] down-regulates NOTCH1 by acetylation at Lys2054, Lys2078, Lys2049, Lys2029. PMID 17636029
5. [this protein] down-regulates SRSF2 by acetylation at Lys52. PMID 21157427
6. [this protein] up-regulates the activity of MYOD1 by binding. PMID 21936881
7. [this protein] is a component of NuA4 complex (complex). PMID 14966270

Regulator: KAT5
Identifier: Q92993
Protein name: Histone acetyltransferase KAT5